SPG1 (SGD:S000003468)
Organism: Saccharomyces cerevisiae S288C
Type: Gene Ontology causal activity model

Annotated activities:
- SPG1 has no recorded biological process [GO_REF:0000015]
- SPG1 has no recorded molecular function [GO_REF:0000015]
Other statements:
- SPG1 (located in endoplasmic reticulum) [PMID 26928762]
- SPG1 (located in mitochondrion) [PMID 24769239]